Relations of Homo sapiens RSPO1 in Comparative Toxicogenomics Database, through Pathway Commons
This database curates links between chemicals and genes. Its gene-to-gene pairs are inferred by rule, often only because both genes are linked to the same chemical, so the cited papers may not show a direct effect.

RSPO1 is affected by 17beta-estradiol [PMID 19484750, 31614463]; 8-Br-cAMP [PMID 22079614]; BKM120 [PMID 36139627]; CGP 52608 [PMID 28238834]; Resveratrol [PMID 23557933]; S-(1,2-dichlorovinyl)-L-cysteine [PMID 35811015]; aflatoxin B1 [PMID 30157460]; benzo[a]pyrene [PMID 27901495]; benzo[e]pyrene [PMID 30157460]; cadmium atom [PMID 35301059]; diazinon [PMID 22964155]; ethylparaben [PMID 37690743]; lipopolysaccharide [PMID 35811015]; methapyrilene [PMID 30157460]; nickel atom [PMID 25583101]; phenobarbital [PMID 19084549]; sotorasib [PMID 36139627]; trametinib [PMID 36139627]; triclosan [PMID 30510588]; valproic acid [PMID 23179753].
RSPO1 is in a complex with RORA.